entacapone
Homo sapiens, Comparative Toxicogenomics Database, MeSH C071192

Entacapone results in increased expression of mRNA:
- CXCL8, EREG, IL1A, IL1B, MET, PTGS2 (PMID 32816093)

Entacapone results in decreased expression of mRNA:
- PID1, SLC7A11, SLPI, TNFAIP6 (PMID 32816093)

Entacapone results in decreased activity of protein:
- COMT (PMID 23206800)

Entacapone results in decreased expression of protein:
- GPAM (PMID 29688484)

Interactions in context:
- entacapone inhibits the reaction [[cadmium sulfate results in increased abundance of Cadmium] which results in increased expression of BAX protein] (PMID 39725363)
- [entacapone co-treated with [cadmium sulfate results in increased abundance of Cadmium]] results in increased expression of BCL2 protein (PMID 39725363)
- entacapone inhibits the reaction [[cadmium sulfate results in increased abundance of Cadmium] which results in increased cleavage of CASP3 protein] (PMID 39725363)
- entacapone inhibits the reaction [COMT protein results in increased methylation of Levodopa] (PMID 23206800)
- [entacapone results in decreased activity of COMT protein] which results in increased abundance of Dopamine (PMID 12898346)
- entacapone inhibits the reaction [[cadmium sulfate results in increased abundance of Cadmium] which results in increased expression of HMOX1 protein] (PMID 39725363)
- entacapone inhibits the reaction [[cadmium sulfate results in increased abundance of Cadmium] which results in increased expression of NFE2L2 protein] (PMID 39725363)
- entacapone inhibits the reaction [SNCA protein binds to SNCA protein] (PMID 20150427)
- entacapone inhibits the reaction [[cadmium sulfate results in increased abundance of Cadmium] which results in decreased expression of SOD1 protein] (PMID 39725363)
- UGT1A1 protein results in increased glucuronidation of entacapone (PMID 15802387)
- UGT1A10 protein results in increased glucuronidation of entacapone (PMID 15802387)
- UGT1A3 protein results in increased glucuronidation of entacapone (PMID 15802387)
- UGT1A7 protein results in increased glucuronidation of entacapone (PMID 15802387)
- UGT1A8 protein results in increased glucuronidation of entacapone (PMID 15802387)
- UGT1A9 protein mutant form results in decreased glucuronidation of entacapone (PMID 16344532)
- UGT1A9 protein results in increased glucuronidation of entacapone (PMID 15044611, 15802387, 16344532)

Effects on cell and tissue processes:
- entacapone inhibits the reaction [[cadmium sulfate results in increased abundance of Cadmium] which results in increased apoptotic process], in Bronchi, Epithelial Cells, Cell Line, Transformed (PMID 39725363)
- entacapone inhibits the reaction [[[cadmium sulfate results in increased abundance of Cadmium] which results in increased detection of oxidative stress] which results in increased abundance of Malondialdehyde], in Bronchi, Epithelial Cells, Cell Line, Transformed (PMID 39725363)
- entacapone inhibits the reaction [[[cadmium sulfate results in increased abundance of Cadmium] which results in increased detection of oxidative stress] which results in increased abundance of Reactive Oxygen Species], in Bronchi, Epithelial Cells, Cell Line, Transformed, Intracellular Space (PMID 39725363)
- [entacapone co-treated with Glucose deficiency co-treated with Galactose] results in decreased mitochondrial ATP synthesis coupled electron transport, in Hep G2 Cells (PMID 25746382)
- entacapone inhibits the reaction [[[cadmium sulfate results in increased abundance of Cadmium] which results in decreased mRNA methylation] which results in decreased abundance of N-methyladenosine], in Bronchi, Epithelial Cells, Cell Line, Transformed (PMID 39725363)
- entacapone affects regulation of ATP metabolic process, in Hep G2 Cells (PMID 25746382)
- [entacapone affects regulation of ATP metabolic process] which results in increased abundance of Adenosine Triphosphate, in Hep G2 Cells (PMID 25746382)
- entacapone results in increased regulation of blood pressure, in Cardiovascular System (PMID 12135946)
